Tg (MGI:MGI:98733)
Organism: Mus musculus
Type: Gene Ontology causal activity model

Annotated activities:
- Tg acts causally upstream of or within iodide transport (occurs in thyroid gland) [PMID 3803305]
- Tg acts causally upstream of or within thyroid hormone metabolic process [PMID 3803305]
- Tg acts causally upstream of or within regulation of myelination [PMID 1508304]
Other statements:
- Tg (located in extracellular region) [PMID 19716808]
- Tg (located in extracellular region) [PMID 9707574]